MNXR158394: Galactoside 2-Alpha-L-Fucosyltransferase

Reaction: Lactoisooctaosylceramide ((Gal)4 (Glc)1 (GlcNAc)3 (Cer)1) (MNXM1092275) + GDP-L-fucose (MNXM1364175) = Monofucosyllactoisooctaosylceramide (MNXM1092278) + GDP (MNXM1103285)
Not balanced or not checked.
Compounds:
- Lactoisooctaosylceramide ((Gal)4 (Glc)1 (GlcNAc)3 (Cer)1) (MNXM1092275; biggM:M02186)
- GDP-L-fucose (MNXM1364175; chebi:17009), C16H25N5O15P2, charge 0, SMILES C[C@@H]1OC(OP(=O)(O)OP(=O)(O)OC[C@H]2O[C@@H](N3C=NC4=C3N=C(N)NC4=O)[C@H](O)[C@@H]2O)[C@@H](O)[C@H](O)[C@@H]1O
- Monofucosyllactoisooctaosylceramide (MNXM1092278; biggM:M02490)
- GDP (MNXM1103285; chebi:58189), C10H12N5O11P2, charge -3, SMILES NC1=NC2=C(N=CN2[C@@H]2O[C@H](COP(=O)([O-])OP(=O)([O-])[O-])[C@@H](O)[C@H]2O)C(=O)N1

The same reaction in each source database:
- BiGG HMR_0908 (Galactoside 2-Alpha-L-Fucosyltransferase): GDP C10H12N5O11P2 + Monofucosyllactoisooctaosylceramide = GDP-L-fucose + Lactoisooctaosylceramide ((Gal)4 (Glc)1 (GlcNAc)3 (Cer)1)
